Pathway: gluconeogenesis
Organism: Nitratidesulfovibrio vulgaris (strain DP4) (Desulfovibrio vulgaris)

Class: Carbohydrate biosynthesis

Member: Fructose-1,6-bisphosphatase class 1, gene fbp (Dvul_1321), UniProt A1VD23, EC 3.1.3.11
  beta-D-fructose 1,6-bisphosphate + H2O = beta-D-fructose 6-phosphate + phosphate [RHEA:11064]
  Cofactors: Mg(2+)
  Location: Cytoplasm
  Evidence for the pathway: by sequence model
Member: Triosephosphate isomerase, gene tpiA (Dvul_1410), UniProt A1VDB2, EC 5.3.1.1
  D-glyceraldehyde 3-phosphate = dihydroxyacetone phosphate [RHEA:18585]
  Location: Cytoplasm
  Function: Involved in the gluconeogenesis. Catalyzes stereospecifically the conversion of dihydroxyacetone phosphate (DHAP) to D-glyceraldehyde-3-phosphate (G3P).
  Evidence for the pathway: by sequence model
